Caption: Molecular pathways linking endoplasmic reticulum stress and subcellular Ca2+ movements to efferocytosis in atherosclerosis: Effects of upregulation of sarcoplasmic reticulum Ca2+-ATPase (SERCA), endoplasmic reticulum (ER) stress, inositol 1,4,5-trisphosphate receptor (IP3R), ORAI, transient receptor potential canonical (TRPC), oxidized low density lipoprotein (Ox-LDL), and [Ca2+]i on the calcineurin-mediated and calmodulin kinase II (CaMKII)-mediated cellular pathways associated enhanced or diminished efferocytosis. (a) The Orai1-activated increase of [Ca2+]i stimulates calcineurin, which results in triggering of two signaling pathways including calcineurin–apoptosis signal-regulating kinase 1 (ASK1)-p38/JNK and calcineurin-nuclear factor of activated T cells (NFAT) []. Mitogen-activated protein kinases (MAPKs), c-Jun N-terminal kinase (JNK), and p38 MAP have critical roles in the modulation of class A scavenger receptors (SR-A) expression []. The NFAT transcription factors act as negative modulators of SR-A expression []. A signaling pathway, which positively modulates the SR-A expression and stimulates foam cell formation in vitro, is calcineurin–ASK1-p38/JNK signaling pathway, while the calcineurin–NFAT pathway is a negative regulator of SR-A expression []. Activation of ASK1 via a negative feedback mechanism restricts the inhibitory influence of NFAT on the expression of SR-A []. (b) The released Ca2+ triggers CaMKII, which leads to activation of apoptotic pathways. Especially, CaMKII has many roles including the signal transducer and activator of transcription 1 (STAT1) activation, triggering the proapoptotic signal transducer and stimulation of the FAS death receptor by JNK [,]. ER stress leads to an increase in [Ca2+]Cyt, which in turn prompts FAS death receptor expression via the CaMKIIγ and JNK pathways in vivo []. CaMKII knockdown enhances macrophage efferocytosis receptor tyrosine-protein kinase MER (MerTK) expression, which in turn increases efferocytosis, and, in atherosclerotic lesions, should ultimately result in smaller necrotic cores. The increase of ATF6 leads to an enhanced efferocytosis through the expression of MerTK and in the absence of CaMKIIγ in macrophages []. Cleavage of ATF6 leads to an increase of C/EBPα-homolog protein (CHOP). Increase in the CHOP promotes cytosolic Ca2+ in the macrophages via CHOP-mediated stimulation of oxidase ERO1α in the ER, which in turn triggers Ca2+ release from the IP3R channel in the membranes of ER and also in an increased expression of the death receptor-5 (DR5) and in decreased expression of the death receptor-5 (Bcl-2), a mediator of cell survival [,]. These alterations result in increased cellular apoptosis and in reduced efferocytosis, a combination which is particularly pro-atherogenic.
Paper: Ca2+ Flux: Searching for a Role in Efferocytosis of Apoptotic Cells in Atherosclerosis. Amir Tajbakhsh, et al. J Clin Med. 2019 Dec;8(12):2047. PMC6947386, F3
Pathway figure: Ca2+ Flux: Searching for a Role in Efferocytosis of Apoptotic Cells in Atherosclerosis
